Autophagy pathways converge in the lysosomal compartment
Autophagy and Autophagy-Related Proteins in CNS Autoimmunity. Christian W. Keller, et al. Front Immunol. 2017;8:165. PMC5326760, F1

Autophagy pathways converge in the lysosomal compartment. Macroautophagy (MA): the phagophore emanates most likely from endoplasmic reticulum-derived membrane sources at a PI3P-rich (not depicted) structure called the omegasome. Upon recruitment of microtubule-associated protein 1 light chain 3 (LC3) on the outer and inner leaflet of the forming autophagosome, cytoplasmic cargo is engulfed and LC3 removed from the outer membrane as the autophagosome is closed. The completed vesicles may now either be further matured via step-wise fusion with the endocytic compartment resulting in the generation of amphisomes or immediately fuse with hydrolytic enzymes-containing lysosomes. Chaperone-mediated autophagy: target proteins that contain an exposed KFERQ sequence motif are guided in an hsc70-dependent manner toward lysosome-associated membrane protein type 2A (LAMP-2A), which resides in the lysosomal membrane. Upon unfolding of the target protein, LAMP-2A multimers together with lysosomal hsc70 facilitate the transport into the lysosomal lumen. LC3-associated phagocytosis: ligation of an appropriate receptor (e.g., TLR2, Dectin-1, TIM4, etc.) leads to receptor-mediated phagocytosis recruitment and binding of LC3 to the outer membrane of the LAPosome. By analogy with the MA pathway, completed LAPosomes may either fuse with other endocytic vesicles or directly merge with lysosomes. Microautophagy: cytoplasmic cargo can be directly targeted to endosomal compartments/multivesicular bodies (MVB) in an hsc70-, phosphatidylserine (Ptd-L-Ser)-, and endosomal sorting complexes required for transport (ESCRT)-dependent manner. Exosomes containing cytoplasmic material may emanate from the MVB and be secreted into the extracellular space. The molecular events and regulatory processes orchestrating the direct invagination of cytoplasmic constituents into lysosomes remain largely unbeknownst.
